KIF26A: pathway-derived functional interactions
Reactome functional interaction network. Organism: Homo sapiens.

- KIF26A is functionally linked, without direction, to [same complex, shared input] ACTR10, ACTR1A, ARCN1, CAPZA1, CAPZA2, CAPZA3, CAPZB, COPA, COPB1, COPB2, COPE, COPG1, COPG2, COPZ1, COPZ2, DCTN1, DCTN2, DCTN3, DCTN4, DCTN5, DCTN6, KDELR1, KDELR2, KDELR3, RAB1B, SEC22B, SURF4, TMED10, TMED2, TMED3, TMED7, TMED9.
- KIF26A is functionally linked, without direction, to [shared input] ACTR1B, BNIP1, DYNC1H1, DYNC1I1, DYNC1I2, DYNC1LI1, DYNC1LI2, DYNLL1, DYNLL2, HLA-DPA1, HLA-DPB1, HLA-DQA1, HLA-DQA2, HLA-DQB1, HLA-DQB2, HLA-DRA, HLA-DRB1, HLA-DRB3, HLA-DRB4, HLA-DRB5, NBAS, OSBPL1A, RAB7A, RILP, RINT1, SPTBN2, STX18, USE1, ZW10.